Ldlrad3 (MGI:MGI:2138856)
GO-CAM causal activity model. Organism: Mus musculus.

Annotated activities:
- Ldlrad3 has amyloid-beta binding [PMID 21795536]
- Ldlrad3 acts causally upstream of or within regulation of protein processing [PMID 21795536]
- Ldlrad3 acts causally upstream of or within receptor-mediated endocytosis [PMID 21795536]
Other statements:
- Ldlrad3 (located in membrane (part of brain)) [PMID 21795536]
- Ldlrad3 (located in plasma membrane (part of CNS neuron (sensu Vertebrata); part of cerebral cortex)) [PMID 21795536]